Disease: Spastic tetraplegia, thin corpus callosum, and progressive microcephaly
KEGG disease H02282
Category: Congenital malformation

Spastic tetraplegia, thin corpus callosum, and progressive microcephaly (SPATCCM) is an autosomal recessive neurodevelopmental disorder of childhood. Mutations in SLC1A4, encoding the brain serine transporter, are associated with this syndrome. L-serine plays an essential role in neuronal development and function.

## Genes
* (SPATCCM) SLC1A4 (solute carrier family 1 member 4)

## Classification
* Human diseases in ICD-11 classification > 20 Developmental anomalies > Multiple developmental anomalies or syndromes > LD20  Syndromes with central nervous system anomalies as a major feature

## Cross-references
* ICD-11: LD20.2
* MeSH: D011782
* OMIM: 616657

## References
* Damseh N et al. Mutations in SLC1A4, encoding the brain serine transporter, are associated with developmental delay, microcephaly and hypomyelination. J Med Genet 52:541-7 (2015) doi:10.1136/jmedgenet-2015-103104
* Heimer G et al. SLC1A4 mutations cause a novel disorder of intellectual disability, progressive microcephaly, spasticity and thin corpus callosum. Clin Genet 88:327-35 (2015) doi:10.1111/cge.12637
